Pathway figure: Functional interactome and regulatory networks of PCa prognostic genes
Paper: Mendelian randomization combined with single-cell sequencing analysis revealed prognostic genes related to myeloid cell differentiation in prostate cancer and experimental verification. Jianbai Chen, et al. Front Immunol. 2025;16(NA). PMC12500568, F7
Candidate Homo sapiens genes, from OCR of the figure and alias matching: UNC93B1, COASY, ECT2, AASDHPPT, PRC1, KIF23, PER2, NR3C1, TLR3, GREM2, RACGAP1, FSTL1, BMP2, FASN, RND2, NOG, MLX, TGFB2, BMPR1A, WDFY1, RIPK3, HJV, IRF3, MYB, RELA, E2F1, CLOCK

Caption: Functional interactome and regulatory networks of PCa prognostic genes. (A) GeneMANIA-derived functional interaction network of 20 co-expressed genes (e.g., BMPR1A) enriched in 7 pathways including BMP response (red edges) and cell adhesion (blue edges). Node size reflects interaction degree, with physical interactions (gray edges) and genetic linkages (gold edges) highlighting modular biology. (B) Multi-layer regulatory network mapping transcription factors (TFs, pink nodes) and miRNAs (green nodes) targeting core prognostic genes. Circular layout emphasizes combinatorial regulation, with edge thickness proportional to prediction confidence
